Interleukin-17 promotes angiogenesis by stimulating VEGF production of cancer cells via the STAT3/GIV signaling pathway in non-small-cell lung cancer
Interleukin-17 promotes angiogenesis by stimulating VEGF production of cancer cells via the STAT3/GIV signaling pathway in non-small-cell lung cancer. Bo Pan, et al. Sci Rep. 2015;5:16053. PMC4630609, F5

. IL-17-mediated tumor angiogenesis involves activation of the STAT3/GIV signaling pathway and subsequent up-regulation of VEGF production in NSCLC cells.

Automatic matches of the figure's words to Homo sapiens gene names (unchecked): IL17A, IL17RA, PGF, VEGFC, CCDC88A, VEGFB, VEGFD, STAT3, VEGFA
